Pathway figure: Thromboinflammatory Processes at the Nexus of Metabolic Dysfunction and Prostate Cancer: The Emerging Role of Periprostatic Adipose Tissue
Paper: Thromboinflammatory Processes at the Nexus of Metabolic Dysfunction and Prostate Cancer: The Emerging Role of Periprostatic Adipose Tissue. Ibrahim AlZaim, et al. Cancers (Basel). 2022 Apr;14(7):1679. PMC8996963, F2
Possible Homo sapiens genes, matched automatically to the figure's text: PPAT, MMP14, FAS, NOX5, MMP2, CD36, LPL, TF, VWF

Caption: Periprostatic adipose tissue (PPAT) inflammation in obesity and metabolic syndrome worsens the prostatic cancer phenotype via several pathways involving activation of the thrombotic cascade. Increased PPAT thickness is associated with multiple changes, including the activation of the clotting pathway. In addition to prostatic cancer being a hypercoagulable state, further activation of thrombin evoked by the adipose inflammatory condition allows for increased macrophage infiltration and exacerbation of their shift to the M1 polarization with an increased production of proinflammatory cytokines. Moreover, thrombin evokes an increase in PPAT lipolysis with the resultant free fatty acids contributing to increased prostatic oxidative stress and inflammatory signaling. Evidence support a role for clotting factor inhibition in attenuating such changes.
